Fenitrothion
Culex pipiens, Comparative Toxicogenomics Database, MeSH D005278

Interactions in context:
- ACE1 gene mutant form results in decreased susceptibility to Fenitrothion (PMID 17017223)
